Kinetic measurements of one enzymatic reaction
Enterococcus faecalis: NADH peroxidase (EC 1.11.1.1), npr (P37062). Source: Kinetic mechanism and nucleotide specificity of NADH peroxidase (PMID 3124762).
  - forward direction; rate law Michaelis-Menten; pH 7.5, 25 °C; concentration(H2O2) 0.001 M, Km(beta-3-Acetyl-deamino-NADH) 0.000133 M, Vmax 0.00051 mol s^-1 g^-1

Reaction: H+ + H2O2 + beta-3-Acetyl-deamino-NADH <-> 2 H2O + beta-3-Acetyl-deamino-NAD+ (SABIO-RK)